Relations of Homo sapiens KIF2A in PhosphoSitePlus, through Pathway Commons

KIF2A has its phosphorylation controlled by PLK1 [PMID 19351716, 25660017]; TTBK2 [PMID 21983960, 23186163, 26323690, 27251275].